ANAC101 regulon
Arabidopsis thaliana, ATRM (Arabidopsis Transcriptional Regulatory Map)

Regulator gene: AT5G62380, NAC-domain protein 101

Activated targets (6):
- MYB58 (AT1G16490), myb domain protein 58: PMID 19122102
- ANAC010 (AT1G28470), NAC domain containing protein 10: PMID 18952777
- KNAT7 (AT1G62990), homeobox knotted-like protein: PMID 18952777
- MYB63 (AT1G79180), myb domain protein 63: PMID 19122102
- MYB46 (AT5G12870), myb domain protein 46: PMID 18952777, 17890373
- AT5G56110, myb domain protein 103: PMID 18952777
